Phase I biotransformations, non-P450
Homo sapiens pathway, WikiPathways WP136
Classified as: cytochrome P450-independent phase I biotransformation pathway

This pathway lists several phase 1 biotransformations and their related enzymes.

Proteins on this pathway have targeted assays available via the CPTAC Assay Portal

Interactions (the order is not curated; it follows the arrows of the diagram):
1. (thio esters, carboxylic acid esters, amides) -> OH; OH; OH (thio esters, amides, carboxylic acid esters) (stimulated by (CES7 (CES5A), ESD, LIPA, CES2, CES1))
2. Phosphoric acid esters -> OH (Phosphoric acid esters) (stimulated by (PON3, PON2, PON1))

Genes and proteins (8): CES5A, ESD, LIPA, PON3, CES2, PON2, CES1, PON1

Metabolites: thio esters, Phosphoric acid esters, carboxylic acid esters, amides

Diagram labels: Hydrolysis
References:
- Klaassen, C.D. et al. (2003) Casarett & Doull's Essentials of Toxicology ISNB 0071389148. ISBN 0-07-138914-8